MNXR182805: TrnRxn_cpd30701

Reaction: Glycylaspartic acid (MNXM731371) [side 1] = Glycylaspartic acid (MNXM731371) [side 2]
Mass and charge balanced. Transport between compartments.
Compounds:
- Glycylaspartic acid (MNXM731371; seedM:cpd30701)

The same reaction in each source database:
- ModelSEED rxn39201 (TrnRxn_cpd30701): Glycylaspartic acid [inside] = Glycylaspartic acid [outside]
